Organism: Homo sapiens
Location: Secreted; Secreted; extracellular space; extracellular space; extracellular matrix; surface film
General function: Involved in binding
Specific function: In presence of calcium ions, it binds to surfactant phospholipids and contributes to lower the surface tension at the air-liquid interface in the alveoli of the mammalian lung and is essential for normal respiration
Domains: Lectin_C (PF00059), Collagen; (PF01391)

Associated metabolites
Calcium

Gene Ontology
Function: binding

References
PMID 14702039, PMID 15489334, PMID 15164054, PMID 19100526, PMID 3755136, PMID 2610270, PMID 9813381, PMID 2995821, PMID 10762543, PMID 13680361

Protein: Pulmonary surfactant-associated protein A1 (gene SFTPA1, UniProt Q8IWL2, HMDBP07997, locus 10q22.3); also called 35 kDa pulmonary surfactant-associated protein, Alveolar proteinosis protein, Collectin-4, PSP-A, PSPA, SP-A, SP-A1